IAA-Phe (cpd25739) in ModelSEED biochemistry

formula C19H17N2O3, charge -1, mass 322.0; SMILES O=C(Cc1c[nH]c2ccccc12)N[C@@H](Cc1ccccc1)C(=O)[O-]; InChIKey BUGQHORRADGONS-KRWDZBQOSA-M

Synonyms: (indol-3-yl)acetyl-L-phenylalanine; indole-3-acetyl-L-phenylalanine; indole-3-acetyl-phenylalanine

MetaCyc CPD-9582

Formed in:
- ATP + L-Phenylalanine + Indoleacetate <=> PPi + AMP + H+ + IAA-Phe (rxn25362, EC 6.3.-.-)
Consumed in:
- IAA-Phe => 6-OH-IAA-Phe (rxn25358)